MTR4 (SGD:S000003586)
Organism: Saccharomyces cerevisiae S288C
Type: Gene Ontology causal activity model

Annotated activities:
- MTR4 has 3'-5' RNA helicase activity [mutant phenotype: PMID 18000032]
- MTR4 has mRNA binding [high throughput direct assay: PMID 23222640]
- MTR4 acts in nuclear mRNA surveillance [genetic interaction: PMID 11586364]
- MTR4 acts in mRNA processing [mutant phenotype: PMID 27385342]
- MTR4 acts in nuclear mRNA surveillance of mRNA 3'-end processing [mutant phenotype: PMID 17410208]
- MTR4 acts in U4 snRNA 3'-end processing [mutant phenotype: PMID 10508172]
- MTR4 acts in U5 snRNA 3'-end processing [mutant phenotype: PMID 10508172]
- MTR4 acts in poly(A)-dependent snoRNA 3'-end processing [mutant phenotype: PMID 10611222]
- MTR4 acts in nuclear polyadenylation-dependent mRNA catabolic process [mutant phenotype: PMID 19369424]
- MTR4 acts in nuclear polyadenylation-dependent rRNA catabolic process [mutant phenotype: PMID 16374505]
- MTR4 acts in exonucleolytic trimming to generate mature 3'-end of 5.8S rRNA from tricistronic rRNA transcript (SSU-rRNA, 5.8S rRNA, LSU-rRNA) [mutant phenotype: PMID 10508172]
- MTR4 acts in TRAMP-dependent tRNA surveillance pathway [direct assay: PMID 15828860]
- MTR4 acts in rRNA catabolic process [mutant phenotype: PMID 9463390]
- MTR4 has poly(A) binding [direct assay: PMID 18096702]
Other statements:
- MTR4 (located in nucleolus) [direct assay: PMID 16541108]
- MTR4 (located in nucleus) [direct assay: PMID 15226447]
- MTR4 (part of TRAMP complex) [direct assay: PMID 15935759]
- exonucleolytic trimming to generate mature 3'-end of 5.8S rRNA from tricistronic rRNA transcript (SSU-rRNA, 5.8S rRNA, LSU-rRNA)